Homoisocitrate (cpd03372) in ModelSEED biochemistry

formula C7H7O7, charge -3, mass 203.0; SMILES O=C([O-])CC[C@H](C(=O)[O-])[C@@H](O)C(=O)[O-]; InChIKey OEJZZCGRGVFWHK-WVZVXSGGSA-K

Synonyms: (-)-1-Hydroxy-1,2,4-butanetricarboxylate; (-)-1-hydroxy-1,2,4-butanetricarboxylate; (-)-threo-isohomocitrate; (-)-threo-Homoisocitrate; (1R,2S)-1-hydroxybutane-1,2,4-tricarboxylate; (1R,2S)-homoisocitrate; (1R,2S)-1-Hydroxybutane-1,2,4-tricarboxylate; (2R,3S)-homoisocitrate

KEGG C05662; MetaCyc HOMO-I-CIT; ChEBI 15404; BiGG hicit, ihcit_T

Formed in:
- Homocitrate <=> Homoisocitrate (rxn16566, EC 4.2.1.114)
Consumed in:
- NAD + Homoisocitrate <=> NADH + CO2 + 2-Oxoadipate (rxn01419, EC 1.1.1.286, 1.1.1.87)
- Homoisocitrate <=> H2O + cis-Homoaconitate (rxn03034, EC 4.2.1.114, 4.2.1.36)
- NAD + Homoisocitrate <=> NADH + H+ + Oxaloglutarate (rxn03324, EC 1.1.1.155, 1.1.1.87)
- 3 H+ + Homoisocitrate <=> H2O + 3-carboxyhex-2-enedioate (rxn30155)